Caption: For simplicity the cysteine thiolate proximal ligand is omitted and thick horizontal lines denote the heme protoporphyrin framework. The shunt pathway is depicted by the dotted line and Compound I is highlighted in blue.
Paper: The Mycobacterium tuberculosis Cytochrome P450 System. Hugues Ouellet, et al. Arch Biochem Biophys. ;493(1):82-95. PMC2812603, F1
Pathway figure: The Mycobacterium tuberculosis Cytochrome P450 System
